Glycerophospholipid metabolism in Bacillus cereus (strain B4264)

Class: Membrane lipid metabolism

Member: Glycerol-3-phosphate dehydrogenase [NAD(P)+], gene gpsA (BCB4264_A1560), UniProt B7HHQ8, EC 1.1.1.94
  dihydroxyacetone phosphate + NADH + H(+) => sn-glycerol 3-phosphate + NAD(+) [RHEA:11092]
  dihydroxyacetone phosphate + NADPH + H(+) => sn-glycerol 3-phosphate + NADP(+) [RHEA:11096]
  Location: Cytoplasm
  Function: Catalyzes the reduction of the glycolytic intermediate dihydroxyacetone phosphate (DHAP) to sn-glycerol 3-phosphate (G3P), the key precursor for phospholipid synthesis.
  Evidence for the pathway: by sequence model
Member: Heptaprenylglyceryl phosphate synthase, gene pcrB (BCB4264_A0350), UniProt B7H4U6, EC 2.5.1.n9
  sn-glycerol 1-phosphate + all-trans-heptaprenyl diphosphate = 3-heptaprenyl-sn-glycero-1-phosphate + diphosphate [RHEA:33495]
  Cofactors: Mg(2+)
  Evidence for the pathway: by sequence model
